Protein: dap1
Species: Schizosaccharomyces pombe
Database: Gene Ontology annotations (PomBase)
Regulator gene: SPAC25B8.01, cytochrome P450 regulator Dap1

Activated targets (2):
- erg11 (SPAC13A11.02c), sterol 14-demethylase: target of enzyme activator activity, mutant phenotype, PMID 17276356
- erg5 (SPAC19A8.04), C-22 sterol desaturase Erg5: target of enzyme activator activity, mutant phenotype, PMID 17276356
